RASAL2: pathway-derived functional interactions
Reactome functional interaction network. Organism: Homo sapiens.

- RASAL2 acts on [catalysis] AKT1, AKT2, AKT3, PRKCE, PRKCG, PRKCI, PRKCQ, PRKD1, PRKD2, PRKD3.
- RASAL2 is functionally linked, without direction, to [same complex, shared input] ERBB2, ERBB4, GAB1, GAB2, GAB3, HRAS, KRAS, NRAS, PIK3CB, PLCG1, SHC3, SOS1, SOS2, STAT1, STAT4, STAT5A, STAT5B, STAT6.